csm (ZFIN:ZDB-GENE-070117-94)
GO-CAM causal activity model. Organism: Danio rerio.

Annotated activities:
- ZDB-GENE-070117-94 acts causally upstream of or within detection of mechanical stimulus involved in sensory perception [PMID 9491988]
- ZDB-GENE-070117-94 has no recorded molecular function [GO_REF:0000015]
Other statements:
- ZDB-GENE-070117-94 has no recorded location [GO_REF:0000015]